C1QTNF2 (Homo sapiens): relations recorded in Comparative Toxicogenomics Database
Gene-to-gene relations here were derived automatically, often by joining two papers through a shared chemical. They need not mean that one gene acts on the other.

C1QTNF2 has its expression controlled by NOG [PMID 27188386]; TGFB1 [PMID 30165855].
C1QTNF2 is affected by 1-nitropyrene [PMID 19041380]; 17beta-estradiol [PMID 30165855]; aflatoxin B1 [PMID 22100608]; benzo[a]pyrene [PMID 14625279, 27901495, 32234424]; benzo[e]pyrene [PMID 30157460]; dorsomorphin [PMID 27188386]; entinostat [PMID 26272509, 27188386]; folic acid [PMID 21867686]; iron dichloride [PMID 35984750]; methapyrilene [PMID 30157460]; pentanal [PMID 26079696]; trichostatin A [PMID 24935251]; valproic acid [PMID 25979313, 28001369].